Reaction catalysed:
- Hydrolysis of (1->4)-beta-D-xylose residues from the reducing end of oligosaccharides
Pathways recorded on its proteins:
- Glycan degradation; xylan degradation (1)

Swiss-Prot proteins (3 in 3 organisms):
- Bifidobacterium adolescentis (strain ATCC 15703 / DSM 20083 / NCTC 11814 / E194a): xylA (A1A048)
- Halalkalibacterium halodurans (strain ATCC BAA-125 / DSM 18197 / FERM 7344 / JCM 9153 / C-125) (Bacillus halodurans): BH2105 (Q9KB30)
- Paenibacillus barcinonensis: rex8A (A0A0S2UQQ5)

This is EC 3.2.1.156, oligosaccharide reducing-end xylanase.
Other names: reducing end xylose-releasing exo-oligoxylanase; Rex
Class: Hydrolases (EC 3.-.-.-) > Glycosylases (EC 3.2.-.-) > Glycosidases, i.e. enzymes hydrolyzing O- and S-glycosyl compounds (EC 3.2.1.-)
Comments:
- The enzyme, originally isolated from the bacterium Bacillus halodurans C-125, releases the xylose unit at the reducing end of oligosaccharides ending with the structure beta-D-xylopyranosyl-(1->4)-beta-D-xylopyranosyl-(1->4)-beta-D-xylopyranose, leaving the new reducing end in the alpha configuration.
- It is specific for the beta anomers of xylooligosaccharides whose degree of polymerization is equal to or greater than 3.
- The penultimate residue must be beta-D-xylopyranose, but replacing either of the flanking residues with glucose merely slows the rate greatly.
